EC 2.4.2.1: purine-nucleoside phosphorylase (BRENDA) (part 8 of 13)
Reaction: purine deoxyribonucleoside + phosphate = purine + 2-deoxy-alpha-D-ribose 1-phosphate

Cobb, S.L.; Deng, H.; Hamilton, J.T.; McGlinchey, R.P.; O'Hagan, D. Identification of 5-fluoro-5-deoxy-D-ribose-1-phosphate as an intermediate in fluorometabolite biosynthesis in Streptomyces cattleya (2004), Chem. Commun. (Camb. ), 5, 592-3.
Organisms: Streptomyces cattleya
Substrates and products: 5'-deoxy-5'-fluoroadenosine + phosphate -> 5-deoxy-5-fluoro-D-ribose-1-phosphate + adenine (5'-deoxy-5'-fluoroadenosine + phosphate i.e. 5'-FDA; product: 5-deoxy-5-fluoro-D-ribose-1-phosphate i.e. 5-FDRP)
Names used: purine nucleoside phosphorylase

Luo, W.; Liu, Y.; Zhu, X.; Zhao, W.; Huang, L.; Cai, J.; Xu, Z.; Cen, P. Cloning and characterization of purine nucleoside phosphorylase in Escherichia coli and subsequent ribavirin biosynthesis using immobilized recombinant cells (2011), Enzyme Microb. Technol., 48, 438-444.
Organisms: Escherichia coli
Protein: deoD (P0ABP8)
Substrates and products: 2'-deoxyadenosine + phosphate -> adenine + 2-deoxy-alpha-D-ribose 1-phosphate (54.7% of the activity with 2'-deoxyinosine); 2'-deoxyguanosine + phosphate -> guanine + 2-deoxy-alpha-D-ribose 1-phosphate (83.2% of the activity with 2'-deoxyinosine); 2'-deoxyinosine + phosphate -> hypoxanthine + 2-deoxy-alpha-D-ribose 1-phosphate; adenosine + phosphate -> adenine + alpha-D-ribose 1-phosphate (59.9% of the activity with 2'-deoxyinosine); guanosine + phosphate -> guanine + alpha-D-ribose 1-phosphate (58.7% of the activity with 2'-deoxyinosine); inosine + phosphate -> hypoxanthine + alpha-D-ribose 1-phosphate (83% of the activity with 2'-deoxyinosine); no substrate: xanthosine, uridine, 2'-deoxythymidine, cytidine
Cloning: expression in Escherichia coli
Application: synthesis (use of agar from four different polymer carriers as a suitable matrix for whole recombinant cell entrapment. Although the immobilization process reduces the substrate affinity and catalytic efficiency of recombinant cells, it can significantly enhance the stability and reusability of these cells. The immobilized whole cell biocatalyst is applied to produce ribavirin, as a model nucleoside synthesis reaction showing relative high productivity of rabavirin and quick reaction time)

Xie, X.; Huo, W.; Xia, J.; Xu, Q.; Chen, N. Structure-activity relationship of a cold-adapted purine nucleoside phosphorylase by site-directed mutagenesis (2012), Enzyme Microb. Technol., 51, 59-65.
Organisms: Pseudoalteromonas sp., Pseudoalteromonas sp. XM2107
Protein: C8CPR9 [Pseudoalteromonas sp., Pseudoalteromonas sp. XM2107]
Substrates and products: inosine + phosphate -> hypoxanthine + alpha-D-ribose 1-phosphate [Pseudoalteromonas sp., Pseudoalteromonas sp. XM2107]; the complete hydrophobic pocket plays an important role in the catalytic function. A potential transition state structure is present in hydrogen bond between the carboxyl groups of Thr90 in the phosphate binding site [Pseudoalteromonas sp., Pseudoalteromonas sp. XM2107]
KM: 0.00001 mM for Inosine (mutant T90R/T156A, pH 7.6, 37°C) [Pseudoalteromonas sp.]; 0.00002 mM for Inosine (mutant T90R, pH 7.6, 37°C) [Pseudoalteromonas sp.]; 0.00003 mM for Inosine (mutant T156S, pH 7.6, 37°C) [Pseudoalteromonas sp.]; 0.00004 mM for Inosine (mutant V206I, pH 7.6, 37°C) [Pseudoalteromonas sp.]; 0.00039 mM for Inosine (wild-type, pH 7.6, 37°C) [Pseudoalteromonas sp.]; 0.00092 mM for Inosine (mutant T90S, pH 7.6, 37°C) [Pseudoalteromonas sp.]; 0.00135 mM for Inosine (mutant T156A, pH 7.6, 37°C) [Pseudoalteromonas sp.]; 0.104 mM for Inosine (mutant T90A/T156A, pH 7.6, 37°C) [Pseudoalteromonas sp.]; 143.1 mM for Inosine (mutant T90A, pH 7.6, 37°C) [Pseudoalteromonas sp.]
kcat: 0.9 s-1 for Inosine (mutant T90A/T156A, pH 7.6, 37°C) [Pseudoalteromonas sp.]; 1.2 s-1 for Inosine (mutant T90A, pH 7.6, 37°C) [Pseudoalteromonas sp.]; 56.4 s-1 for Inosine (mutant T156A, pH 7.6, 37°C) [Pseudoalteromonas sp.]; 62.3 s-1 for Inosine (mutant T90S, pH 7.6, 37°C) [Pseudoalteromonas sp.]; 82.4 s-1 for Inosine (mutant V206I, pH 7.6, 37°C) [Pseudoalteromonas sp.]; 84.1 s-1 for Inosine (wild-type, pH 7.6, 37°C) [Pseudoalteromonas sp.]; 98.4 s-1 for Inosine (mutant T156S, pH 7.6, 37°C) [Pseudoalteromonas sp.]; 164.4 s-1 for Inosine (mutant T90R, pH 7.6, 37°C) [Pseudoalteromonas sp.]; 324.3 s-1 for Inosine (mutant T90R/T156A, pH 7.6, 37°C) [Pseudoalteromonas sp.]
kcat/KM: 0.082 mM-1 s-1 for Inosine (mutant T90A/T156A, pH 7.6, 37°C) [Pseudoalteromonas sp.]; 0.087 mM-1 s-1 for Inosine (mutant T90A, pH 7.6, 37°C) [Pseudoalteromonas sp.]; 41.8 mM-1 s-1 for Inosine (mutant T156A, pH 7.6, 37°C) [Pseudoalteromonas sp.]; 67.8 mM-1 s-1 for Inosine (mutant T90S, pH 7.6, 37°C) [Pseudoalteromonas sp.]; 189 mM-1 s-1 for Inosine (mutant V206I, pH 7.6, 37°C) [Pseudoalteromonas sp.]; 215 mM-1 s-1 for Inosine (wild-type, pH 7.6, 37°C) [Pseudoalteromonas sp.]; 3540 mM-1 s-1 for Inosine (mutant T156S, pH 7.6, 37°C) [Pseudoalteromonas sp.]; 11500 mM-1 s-1 for Inosine (mutant T90R, pH 7.6, 37°C) [Pseudoalteromonas sp.]; 43500 mM-1 s-1 for Inosine (mutant T90R/T156A, pH 7.6, 37°C) [Pseudoalteromonas sp.]
Variants: T156A (about 5fold decrease in kcat/Km) [Pseudoalteromonas sp.]; T156S (increase in kcat/Km) [Pseudoalteromonas sp.]; T90A (dramatic decrase in kcat/Km) [Pseudoalteromonas sp.]; T90A/T156A (500fold reduction in catalytic activity when compared with wild-type) [Pseudoalteromonas sp.]; T90R (increase in kcat/Km) [Pseudoalteromonas sp.]; T90R/T156S (1000fold enhancements in kcat/Km for inosine phosphorolysis) [Pseudoalteromonas sp.]; T90S (about 5fold decrease in kcat/Km) [Pseudoalteromonas sp.]; V206I (kcat/Km similar to wild-type) [Pseudoalteromonas sp.]
Crystal structure: construction of three-dimensional model [Pseudoalteromonas sp.]
Cloning: expression in Escherichia coli [Pseudoalteromonas sp.]

Cui, H.; Ruda, G.F.; Carrero-Lerida, J.; Ruiz-Perez, L.M.; Gilbert, I.H.; Gonzalez-Pacanowska, D. Exploring new inhibitors of Plasmodium falciparum purine nucleoside phosphorylase (2010), Eur. J. Med. Chem., 45, 5140-5149.
Organisms: Plasmodium falciparum
Protein: PNP (Q8I3X4)
Substrates and products: inosine + phosphate -> hypoxanthine + alpha-D-ribose 1-phosphate; uridine + phosphate -> uracil + alpha-D-ribose 1-phosphate
Inhibitors (-): 1-((2-pyrrolidine-1-yl)ethyl)uracil (inhibits both enzymic activity and growth of Plasmodium falciparum); 3-((2-pyrrolidine-1-yl)ethyl)uracil (inhibits both enzymic activity and growth of Plasmodium falciparum)
Ki: 0.006 mM for 3-((2-pyrrolidine-1-yl)ethyl)uracil (pH 7.5, 25°C); 0.027 mM for 1-((2-pyrrolidine-1-yl)ethyl)uracil (pH 7.5, 25°C)
KM: 0.005 mM for Inosine (pH 7.5, 25°C); 0.085 mM for uridine (pH 7.5, 25°C)
kcat/KM: 0.306 mM-1 s-1 for uridine (pH 7.5, 25°C); 74 mM-1 s-1 for Inosine (pH 7.5, 25°C)
Crystal structure: modeling of the inhibitors 1-((2-pyrrolidine-1-yl)ethyl)uracil and 3-((2-pyrrolidine-1-yl)ethyl)uracil into the active site of the protein, PDB entry 1NW4, by superposition of the uracil ring and the purine ring of Immucillin-H. Both compounds can fit adequately in the active site. In both cases the uracil base is predicted to be oriented in the nucleoside binding pocket by a pi-stacking similar to the purine base of Immucillin-H. The N1 of the uracil base in 1-((2-pyrrolidine-1-yl)ethyl)uracil and the N3 of the uracil base in 3-((2-pyrrolidine-1-yl)ethyl)uracil roughly superimpose with the C4 of Immucillin-H

Hassan, A.E.; Abou-Elkhair, R.A.; Riordan, J.M.; Allan, P.W.; Parker, W.B.; Khare, R.; Waud, W.R.; Montgomery, J.A.; Secrist, J.A. Synthesis and evaluation of the substrate activity of C-6 substituted purine ribosides with E. coli purine nucleoside phosphorylase: palladium mediated cross-coupling of organozinc halides with 6-chloropurine nucleosides (2012), Eur. J. Med. Chem., 47, 167-174.
Organisms: Escherichia coli
Substrates and products: 6-(2-thienyl)-9-(beta-D-ribofuranosyl)purine + phosphate -> 6-(2-thienyl)purine + alpha-D-ribose 1-phosphate; 6-cyclopropyl-9-(beta-D-ribofuranosyl)purine + phosphate -> 6-cyclopropylpurine + alpha-D-ribose 1-phosphate; 6-ethyl-9-(beta-D-ribofuranosyl)purine + phosphate -> 6-ethylpurine + alpha-D-ribose 1-phosphate; 6-phenyl-9-(beta-D-ribofuranosyl)purine + phosphate -> 6-phenylpurine + alpha-D-ribose 1-phosphate; enzyme shows a high tolerance to the steric and hydrophobic environment at the 6-position of the synthesized purine ribonucleosides
Names used: PNP

Stefanic, Z.; Narczyk, M.; Mikleusevic, G.; Wielgus-Kutrowska, B.; Bzowska, A.; Luic, M. New phosphate binding sites in the crystal structure of Escherichia coli purine nucleoside phosphorylase complexed with phosphate and formycin A (2012), FEBS Lett., 586, 967-971.
Organisms: Escherichia coli
Protein: deoD (P0ABP8)
Crystal structure: ternary complex of enzyme with a phosphate ion and formycin A, to 0.975 A resolution. The structure reveals, in some active sites, an unexpected binding site for phosphate and exhibits a stoichiometry of two phosphate molecules per enzyme subunit. In these active sites, the phosphate and nucleoside molecules are found not to be in direct contact but being bridged by three water molecules

Szeker, K.; Niemitalo, O.; Casteleijn, M.G.; Juffer, A.H.; Neubauer, P. High-temperature cultivation and 5 mRNA optimization are key factors for the efficient overexpression of thermostable Deinococcus geothermalis purine nucleoside phosphorylase in Escherichia coli (2010), J. Biotechnol., 156, 268-274.
Organisms: Deinococcus geothermalis
Cloning: expression in Escherichia coli
Application: synthesis (efficient overexpression of thermostable enzyme in Escherichia coli. The increase of the cultivation temperature from 30°C to 42°C allows a more than 10fold increase of activity per cell and optimizing the 5 mRNA gene sequence further increases the activity per cell 1.7fold at 42°C)

Rejman, D.; Panova, N.; Klener, P.; Maswabi, B.; Pohl, R.; Rosenberg, I. N-phosphonocarbonylpyrrolidine derivatives of guanine: a new class of bi-substrate inhibitors of human purine nucleoside phosphorylase (2012), J. Med. Chem., 55, 1612-1621.
Organisms: Homo sapiens
Substrates and products: 7-N-methyl-6-thiopurine riboside + phosphate -> ?
Inhibitors (-): (3S,4R)-4-(guanin-9-yl)-3-hydroxypyrrolidin-1-N-ylcarbonylphosphonic acid (competitive. For enzyme from cancer cell lines, Ki values are around 10 to 24 nM); (S)-3-(guanin-9-yl)pyrrolidin-N-ylcarbonylphosphonic acid (competitive. For enzyme from cancer cell lines, Ki values widely vary from 16 to 100 nM)
Ki: 0.01 mM for (3S,4R)-4-(guanin-9-yl)-3-hydroxypyrrolidin-1-N-ylcarbonylphosphonic acid (recombinant enzyme, pH 7.5, temperature not specified in the publication); 0.02 mM for (S)-3-(guanin-9-yl)pyrrolidin-N-ylcarbonylphosphonic acid (recombinant enzyme, pH 7.5, temperature not specified in the publication)
KM: 0.012 mM for 7-N-methyl-6-thiopurine riboside (enzyme purified from mantle cell lymphoma, pH 7.5, temperature not specified in the publication); 0.04 mM for 7-N-methyl-6-thiopurine riboside (enzyme purified from diffuse large B-cell lymphoma progressed from follicular lymphoma, pH 7.5, temperature not specified in the publication); 0.05 mM for phosphate (enzyme purified from peripheral blood mononuclear cell, pH 7.5, temperature not specified in the publication); 0.06 mM for 7-N-methyl-6-thiopurine riboside (recombinant enzyme, pH 7.5, temperature not specified in the publication); 0.08 mM for 7-N-methyl-6-thiopurine riboside (enzyme purified from peripheral blood mononuclear cell, pH 7.5, temperature not specified in the publication); 0.1 mM for phosphate (recombinant enzyme, pH 7.5, temperature not specified in the publication)
Source tissue: PBMC cell (peripheral blood mononuclear cell)
Purification: partial
Application: medicine (for inhibitor (S)-3-(guanin-9-yl)pyrrolidin-N-ylcarbonylphosphonic acid, Ki values widely vary from 16 to 100 nM for enzyme from cancer cell lines. For inhibitor (3S,4R)-4-(guanin-9-yl)-3-hydroxypyrrolidin-1-N-ylcarbonylphosphonic acid, Ki values are around 10 to 24 nM for enzyme from cancer cell lines)

Nannemann, D.; Kaufmann, K.; Meiler, J.; Bachmann, B. Design and directed evolution of a dideoxy purine nucleoside phosphorylase (2010), Protein Eng. Des. Sel., 23, 607-616.
Organisms: Homo sapiens
Protein: PNP (P00491)
Substrates and products: 2',3'-dideoxyinosine + phosphate -> hypoxanthine + 2,3-dideoxy-alpha-D-ribose 1-phosphate; inosine + phosphate -> hypoxanthine + alpha-D-ribose 1-phosphate
KM: 0.048 mM for Inosine (wild-type, pH 7.0, 25°C); 0.073 mM for Inosine (mutant Y88F, pH 7.0, 25°C); 0.074 mM for Inosine (mutant Y88H, pH 7.0, 25°C); 0.08 mM for Inosine (mutant Y88A, pH 7.0, 25°C); 0.094 mM for Inosine (mutant Y88L, pH 7.0, 25°C); 0.17 mM for Inosine (mutant Y88C, pH 7.0, 25°C); 0.345 mM for Inosine (mutant Y88M, pH 7.0, 25°C); 0.37 mM for Inosine (mutant Y88R, pH 7.0, 25°C); 0.391 mM for 2',3'-dideoxyinosine (mutant Y88L, pH 7.0, 25°C); 0.43 mM for Inosine (mutant Y88S, pH 7.0, 25°C); 0.45 mM for 2',3'-dideoxyinosine (mutant Y88F, pH 7.0, 25°C); 0.5 mM for Inosine (mutant Y88W, pH 7.0, 25°C); 0.645 mM for 2',3'-dideoxyinosine (mutant Y88M, pH 7.0, 25°C); 0.675 mM for 2',3'-dideoxyinosine (mutant Y88H, pH 7.0, 25°C); 0.81 mM for 2',3'-dideoxyinosine (mutant Y88C, pH 7.0, 25°C); 0.845 mM for Inosine (mutant Y88M, pH 7.0, 25°C); 0.855 mM for Inosine (mutant Y88Q, pH 7.0, 25°C); 0.86 mM for 2',3'-dideoxyinosine (mutant Y88Q, pH 7.0, 25°C); 0.98 mM for 2',3'-dideoxyinosine (mutant Y88W, pH 7.0, 25°C); 1.03 mM for 2',3'-dideoxyinosine (wild-type, pH 7.0, 25°C); 1.2 mM for Inosine (mutant Y88T, pH 7.0, 25°C); 1.2 mM for Inosine (mutant Y88V, pH 7.0, 25°C); 1.42 mM for Inosine (mutant Y88I, pH 7.0, 25°C); 1.67 mM for 2',3'-dideoxyinosine (mutant Y88A, pH 7.0, 25°C); 2.6 mM for Inosine (mutant Y88D, pH 7.0, 25°C); 4.06 mM for 2',3'-dideoxyinosine (mutant Y88S, pH 7.0, 25°C); 4.41 mM for 2',3'-dideoxyinosine (mutant Y88V, pH 7.0, 25°C); 4.67 mM for 2',3'-dideoxyinosine (mutant Y88I, pH 7.0, 25°C); 4.86 mM for Inosine (mutant Y88E, pH 7.0, 25°C); 8.16 mM for 2',3'-dideoxyinosine (mutant Y88T, pH 7.0, 25°C); 9.53 mM for 2',3'-dideoxyinosine (mutant Y88M, pH 7.0, 25°C); 12.7 mM for 2',3'-dideoxyinosine (mutant Y88D, pH 7.0, 25°C); 14.9 mM for 2',3'-dideoxyinosine (mutant Y88E, pH 7.0, 25°C)
kcat: 0.01 s-1 for 2',3'-dideoxyinosine (mutant Y88E, pH 7.0, 25°C); 0.01 s-1 for Inosine (mutant Y88R, pH 7.0, 25°C); 0.02 s-1 for 2',3'-dideoxyinosine (mutant Y88D, pH 7.0, 25°C); 0.09 s-1 for 2',3'-dideoxyinosine (mutant Y88W, pH 7.0, 25°C); 0.15 s-1 for 2',3'-dideoxyinosine (mutant Y88Q, pH 7.0, 25°C); 0.4 s-1 for 2',3'-dideoxyinosine (mutant Y88T, pH 7.0, 25°C); 0.5 s-1 for 2',3'-dideoxyinosine (mutant Y88I, pH 7.0, 25°C); 0.6 s-1 for 2',3'-dideoxyinosine (mutant Y88V, pH 7.0, 25°C); 0.7 s-1 for Inosine (mutant Y88E, pH 7.0, 25°C); 0.8 s-1 for Inosine (mutant Y88D, pH 7.0, 25°C); 0.9 s-1 for 2',3'-dideoxyinosine (wild-type, pH 7.0, 25°C); 1.3 s-1 for Inosine (mutant Y88I, pH 7.0, 25°C); 1.4 s-1 for Inosine (mutant Y88Q, pH 7.0, 25°C); 1.5 s-1 for 2',3'-dideoxyinosine (mutant Y88M, pH 7.0, 25°C); 2.3 s-1 for Inosine (mutant Y88T, pH 7.0, 25°C); 2.4 s-1 for Inosine (mutant Y88V, pH 7.0, 25°C); 2.5 s-1 for 2',3'-dideoxyinosine (mutant Y88C, pH 7.0, 25°C); 2.5 s-1 for 2',3'-dideoxyinosine (mutant Y88H, pH 7.0, 25°C); 2.7 s-1 for 2',3'-dideoxyinosine (mutant Y88S, pH 7.0, 25°C); 2.8 s-1 for 2',3'-dideoxyinosine (mutant Y88A, pH 7.0, 25°C); 5.2 s-1 for 2',3'-dideoxyinosine (mutant Y88M, pH 7.0, 25°C); 5.5 s-1 for Inosine (mutant Y88C, pH 7.0, 25°C); 5.6 s-1 for Inosine (mutant Y88W, pH 7.0, 25°C); 6.1 s-1 for 2',3'-dideoxyinosine (mutant Y88L, pH 7.0, 25°C); 8.6 s-1 for Inosine (mutant Y88H, pH 7.0, 25°C); 8.8 s-1 for Inosine (mutant Y88S, pH 7.0, 25°C); 9.7 s-1 for Inosine (mutant Y88M, pH 7.0, 25°C); 10.5 s-1 for 2',3'-dideoxyinosine (mutant Y88F, pH 7.0, 25°C); 12.8 s-1 for Inosine (mutant Y88M, pH 7.0, 25°C); 15.9 s-1 for Inosine (mutant Y88L, pH 7.0, 25°C); 17.6 s-1 for Inosine (mutant Y88A, pH 7.0, 25°C); 28.3 s-1 for Inosine (mutant Y88F, pH 7.0, 25°C); 43.9 s-1 for Inosine (wild-type, pH 7.0, 25°C)
kcat/KM: 0.00014 mM-1 s-1 for Inosine (mutant Y88E, pH 7.0, 25°C); 0.00029 mM-1 s-1 for Inosine (mutant Y88D, pH 7.0, 25°C); 0.0009 mM-1 s-1 for 2',3'-dideoxyinosine (mutant Y88E, pH 7.0, 25°C); 0.0009 mM-1 s-1 for Inosine (mutant Y88I, pH 7.0, 25°C); 0.0017 mM-1 s-1 for Inosine (mutant Y88Q, pH 7.0, 25°C); 0.0018 mM-1 s-1 for 2',3'-dideoxyinosine (mutant Y88D, pH 7.0, 25°C); 0.0019 mM-1 s-1 for Inosine (mutant Y88T, pH 7.0, 25°C); 0.0019 mM-1 s-1 for Inosine (mutant Y88V, pH 7.0, 25°C); 0.0114 mM-1 s-1 for Inosine (mutant Y88M, pH 7.0, 25°C); 0.013 mM-1 s-1 for Inosine (mutant Y88W, pH 7.0, 25°C); 0.0203 mM-1 s-1 for Inosine (mutant Y88S, pH 7.0, 25°C); 0.0321 mM-1 s-1 for Inosine (mutant Y88C, pH 7.0, 25°C); 0.0371 mM-1 s-1 for Inosine (mutant Y88M, pH 7.0, 25°C); 0.044 mM-1 s-1 for 2',3'-dideoxyinosine (mutant Y88T, pH 7.0, 25°C); 0.091 mM-1 s-1 for 2',3'-dideoxyinosine (mutant Y88W, pH 7.0, 25°C); 0.115 mM-1 s-1 for 2',3'-dideoxyinosine (mutant Y88I, pH 7.0, 25°C); 0.116 mM-1 s-1 for Inosine (mutant Y88H, pH 7.0, 25°C); 0.144 mM-1 s-1 for 2',3'-dideoxyinosine (mutant Y88V, pH 7.0, 25°C); 0.153 mM-1 s-1 for 2',3'-dideoxyinosine (mutant Y88M, pH 7.0, 25°C); 0.169 mM-1 s-1 for Inosine (mutant Y88L, pH 7.0, 25°C); 0.177 mM-1 s-1 for 2',3'-dideoxyinosine (mutant Y88Q, pH 7.0, 25°C); 0.219 mM-1 s-1 for Inosine (mutant Y88A, pH 7.0, 25°C); 0.389 mM-1 s-1 for Inosine (mutant Y88F, pH 7.0, 25°C); 0.652 mM-1 s-1 for 2',3'-dideoxyinosine (mutant Y88S, pH 7.0, 25°C); 0.875 mM-1 s-1 for 2',3'-dideoxyinosine (wild-type, pH 7.0, 25°C); 0.921 mM-1 s-1 for Inosine (wild-type, pH 7.0, 25°C); 1.67 mM-1 s-1 for 2',3'-dideoxyinosine (mutant Y88A, pH 7.0, 25°C); 3.07 mM-1 s-1 for 2',3'-dideoxyinosine (mutant Y88C, pH 7.0, 25°C); 3.67 mM-1 s-1 for 2',3'-dideoxyinosine (mutant Y88H, pH 7.0, 25°C); 8.09 mM-1 s-1 for 2',3'-dideoxyinosine (mutant Y88M, pH 7.0, 25°C); 15.67 mM-1 s-1 for 2',3'-dideoxyinosine (mutant Y88L, pH 7.0, 25°C); 23.14 mM-1 s-1 for 2',3'-dideoxyinosine (mutant Y88F, pH 7.0, 25°C)
Variants: Y88A (mutation introduced to render enzyme susceptible to substrate 2',3'-dideoxyinosine); Y88C (mutation introduced to render enzyme susceptible to substrate 2',3'-dideoxyinosine); Y88D (mutation introduced to render enzyme susceptible to substrate 2',3'-dideoxyinosine); Y88E (mutation introduced to render enzyme susceptible to substrate 2',3'-dideoxyinosine); Y88F (engineering of human enzyme to accept 2',3'-dideoxyinosine as substrate. Mutant displays 9-fold improvement in kcat and greater than 2-fold reduction in KM of 2',3'-dideoxyinosine); Y88H (mutation introduced to render enzyme susceptible to substrate 2',3'-dideoxyinosine); Y88I (mutation introduced to render enzyme susceptible to substrate 2',3'-dideoxyinosine); Y88K (mutation introduced to render enzyme susceptible to substrate 2',3'-dideoxyinosine); Y88L (mutation introduced to render enzyme susceptible to substrate 2',3'-dideoxyinosine); Y88M (mutation introduced to render enzyme susceptible to substrate 2',3'-dideoxyinosine); Y88N (mutation introduced to render enzyme susceptible to substrate 2',3'-dideoxyinosine); Y88Q (mutation introduced to render enzyme susceptible to substrate 2',3'-dideoxyinosine); Y88R (mutation introduced to render enzyme susceptible to substrate 2',3'-dideoxyinosine); Y88S (mutation introduced to render enzyme susceptible to substrate 2',3'-dideoxyinosine); Y88T (mutation introduced to render enzyme susceptible to substrate 2',3'-dideoxyinosine); Y88V (mutation introduced to render enzyme susceptible to substrate 2',3'-dideoxyinosine); Y88W (mutation introduced to render enzyme susceptible to substrate 2',3'-dideoxyinosine)
Cloning: expression in Escherichia coli

Xie, X.; Wang, G.; Xia, J.; Chen, N. Characterization of a recombinant cold-adapted purine nucleoside phosphorylase and its application in ribavirin bioconversion (2011), World J. Microbiol. Biotechnol., 27, 1175-1181.
Organisms: Pseudoalteromonas sp., Pseudoalteromonas sp. XM2107
Protein: C8CPR9 [Pseudoalteromonas sp., Pseudoalteromonas sp. XM2107]
Substrates and products: inosine + phosphate -> hypoxanthine + alpha-D-ribose 1-phosphate [Pseudoalteromonas sp., Pseudoalteromonas sp. XM2107]
KM: 0.39 mM for Inosine (pH 7.6, 37°C) [Pseudoalteromonas sp.]
kcat: 84.1 s-1 for Inosine (pH 7.6, 37°C) [Pseudoalteromonas sp.]
kcat/KM: 215 mM-1 s-1 for Inosine (pH 7.6, 37°C) [Pseudoalteromonas sp.]
Subunits: x * 25000, calculated and SDS-PAGE [Pseudoalteromonas sp.]
Molecular weight: 25000 Da (x * 25000, calculated and SDS-PAGE) [Pseudoalteromonas sp.]
pH optimum: 7.6 [Pseudoalteromonas sp.]
pH stability: 6-8 (stable for at least 2 h at 37°C) [Pseudoalteromonas sp.]
Thermal stability: 40 °C (stable up to) [Pseudoalteromonas sp.]; 50 °C (complete inactivation) [Pseudoalteromonas sp.]
Application: synthesis (synthesis of ribavirin by the enzyme and comparison with Escherichia coli enzyme. A cold-adapted Pseudoalteromonas enzyme shows approximately 15 degrees lower optimum temperature and 1.80fold higher catalytic efficiency at 37°C within substrate inosine than its homolog from Escherichia coli) [Pseudoalteromonas sp.]

Zhu, S.; Song, D.; Gong, C.; Tang, P.; Li, X.; Wang, J.; Zheng, G. Biosynthesis of nucleoside analogues via thermostable nucleoside phosphorylase (2013), Appl. Microbiol. Biotechnol., 97, 6769-6778.
Organisms: Aeropyrum pernix, Aeropyrum pernix DSM 11879
Protein: mtaP (Q9YDC0) [Aeropyrum pernix, Aeropyrum pernix DSM 11879]
Substrates and products: 2'-deoxyadenosine + phosphate -> adenine + 2-deoxy-alpha-D-ribose 1-phosphate [Aeropyrum pernix, Aeropyrum pernix DSM 11879]; 2,6-diaminopurine nucleoside + phosphate -> alpha-D-ribose 1-phosphate + 2,6-diaminopurine [Aeropyrum pernix]; adenosine + phosphate -> adenine + alpha-D-ribose 1-phosphate [Aeropyrum pernix, Aeropyrum pernix DSM 11879]; guanosine + phosphate -> guanine + alpha-D-ribose 1-phosphate [Aeropyrum pernix, Aeropyrum pernix DSM 11879]; inosine + phosphate -> hypoxanthine + alpha-D-ribose 1-phosphate [Aeropyrum pernix, Aeropyrum pernix DSM 11879]; the enzyme cannot accept 6-chloropurines [Aeropyrum pernix, Aeropyrum pernix DSM 11879]
KM: 0.318 mM for Inosine (pH 7.0, 90°C) [Aeropyrum pernix]; 0.578 mM for adenosine (pH 7.0, 90°C) [Aeropyrum pernix]; 0.69 mM for guanosine (pH 7.0, 90°C) [Aeropyrum pernix]
kcat: 838 s-1 for Inosine (pH 7.0, 90°C) [Aeropyrum pernix]; 876 s-1 for guanosine (pH 7.0, 90°C) [Aeropyrum pernix]; 3450 s-1 for adenosine (pH 7.0, 90°C) [Aeropyrum pernix]
kcat/KM: 1270 mM-1 s-1 for guanosine (pH 7.0, 90°C) [Aeropyrum pernix]; 2630 mM-1 s-1 for Inosine (pH 7.0, 90°C) [Aeropyrum pernix]; 5997 mM-1 s-1 for adenosine (pH 7.0, 90°C) [Aeropyrum pernix]
Subunits: monomer (1 * 30000, SDS-PAGE) [Aeropyrum pernix]
Molecular weight: 30000 Da (gel filtration) [Aeropyrum pernix]
pH optimum: 5 [Aeropyrum pernix]
pH range: 3-11 (the enzyme retains nearly 100% activity between pH 3.0 and 11.0 when incubated at 90 °C for 60 min) [Aeropyrum pernix]
Temperature optimum: 100 °C [Aeropyrum pernix]
Thermal stability: 100 °C (the recombinant protein has nearly 100% activity when incubated at 100°C for 60 min) [Aeropyrum pernix]
Cloning: expression in Escherichia coli [Aeropyrum pernix]
Application: synthesis (the enzyme is a valuable industrial biocatalysts for high-temperature reactions that produce nucleoside drugs in high yields) [Aeropyrum pernix]
Names used: apPNP [Aeropyrum pernix]

Zhou, X.; Szeker, K.; Janocha, B.; Böhme, T.; Albrecht, D.; Mikhailopulo, I.A.; Neubauer P. Recombinant purine nucleoside phosphorylases from thermophiles: preparation, properties and activity towards purine and pyrimidine nucleosides (2013), FEBS J., 280, 1475-1490.
Organisms: Aeropyrum pernix, Aeropyrum pernix DSM 11879
Protein: mtaP (Q9YDC0) [Aeropyrum pernix, Aeropyrum pernix DSM 11879]
Substrates and products: 2'-amino-2'-deoxyadenosine + phosphate -> adenine + 2-deoxy-2-imino-alpha-D-ribose 1-phosphate [Aeropyrum pernix, Aeropyrum pernix DSM 11879]; 2'-amino-2'-deoxyinosine + phosphate -> hypoxanthine + 2-deoxy-2-imino-alpha-D-ribose 1-phosphate [Aeropyrum pernix]; 2'-deoxy-2'-fluoroadenosine + phosphate -> adenine + 2-deoxy-2-fluoro-alpha-D-arabinofuranose 1-phosphate [Aeropyrum pernix]; 2'-deoxyadenosine + phosphate -> adenine + 2-deoxy-alpha-D-ribose 1-phosphate [Aeropyrum pernix, Aeropyrum pernix DSM 11879]; 2'-deoxyinosine + phosphate -> hypoxanthine + 2-deoxy-alpha-D-ribose 1-phosphate [Aeropyrum pernix, Aeropyrum pernix DSM 11879]; 9-(2-deoxy-2-fluoro-alpha-D-arabinofuranosyl)adenine + phosphate -> adenine + 2-deoxy-2-fluoro-alpha-D-arabinofuranose 1-phosphate [Aeropyrum pernix]; adenosine + phosphate -> adenine + alpha-D-ribose 1-phosphate [Aeropyrum pernix, Aeropyrum pernix DSM 11879]; inosine + phosphate -> hypoxanthine + alpha-D-ribose 1-phosphate [Aeropyrum pernix, Aeropyrum pernix DSM 11879]
KM: 0.097 mM for adenosine (80°C, pH 7.0) [Aeropyrum pernix]; 0.137 mM for Inosine (80°C, pH 7.0) [Aeropyrum pernix]
kcat: 20 s-1 for adenosine (80°C, pH 7.0) [Aeropyrum pernix]; 23 s-1 for Inosine (80°C, pH 7.0) [Aeropyrum pernix]
kcat/KM: 170 mM-1 s-1 for Inosine (80°C, pH 7.0) [Aeropyrum pernix]; 210 mM-1 s-1 for adenosine (80°C, pH 7.0) [Aeropyrum pernix]
Subunits: x * 27000, the higher oligomeric state of the enzyme is catalytically active, whereas the monomeric ApMTAP is inactive, SDS-PAGE [Aeropyrum pernix]
Molecular weight: 27000 Da (x * 27000, the higher oligomeric state of the enzyme is catalytically active, whereas the monomeric ApMTAP is inactive, SDS-PAGE) [Aeropyrum pernix]
pH optimum: 7 (assay at) [Aeropyrum pernix]
Temperature optimum: 80 °C (assay at) [Aeropyrum pernix]; 99 °C (activity of the enzyme increases exponentially at increased reaction temperatures up to the highest temperature tested (99°C)) [Aeropyrum pernix]
Temperature range: 80-99 °C (80°C: about 35% of maximal activity, activity of the enzyme increases exponentially at increased reaction temperatures up to the highest temperature tested (99°C)) [Aeropyrum pernix]
Thermal stability: 90 °C (half-life: 69 h) [Aeropyrum pernix]
Cloning: expression in Escherichia coli [Aeropyrum pernix]
Names used: 5'-methythioadenosine phosphorylase [Aeropyrum pernix]; ApMTAP [Aeropyrum pernix]

Bagarolo, M.L.; Porcelli, M.; Martino, E.; Feller, G.; Cacciapuoti, G. Multiple disulfide bridges modulate conformational stability and flexibility in hyperthermophilic archaeal purine nucleoside phosphorylase (2015), Biochim. Biophys. Acta, 1854, 1458-1465.
Organisms: Saccharolobus solfataricus, Saccharolobus solfataricus P2
Protein: mtnP (Q97W94) [Saccharolobus solfataricus, Saccharolobus solfataricus P2]
Natural substrates and products: 5'-deoxy-5'-methylthioadenosine + phosphate -> adenine + 5-deoxy-5-methylthio-alpha-D-ribose 1-phosphate [Saccharolobus solfataricus, Saccharolobus solfataricus P2]
Subunits: hexamer [Saccharolobus solfataricus]
Cloning: expressed in Escherichia coli BL21(lambdaDE3) cells [Saccharolobus solfataricus]
Names used: 5'-deoxy-5'-methylthioadenosine phosphorylase II [Saccharolobus solfataricus]; MTAPII [Saccharolobus solfataricus]; SSO2343 (locus name) [Saccharolobus solfataricus]

Stuer-Lauridsen, B.; Nygaard, P. Purine salvage in two halophilic archaea: characterization of salvage pathways and isolation of mutants resistant to purine analogs (1998), J. Bacteriol., 180, 457-463.
Organisms: Halobacterium salinarum, Haloferax volcanii
Substrates and products: adenosine + phosphate -> adenine + alpha-D-ribose 1-phosphate [Halobacterium salinarum, Haloferax volcanii]; guanosine + phosphate -> guanine + alpha-D-ribose 1-phosphate [Halobacterium salinarum, Haloferax volcanii]; inosine + phosphate -> hypoxanthine + alpha-D-ribose 1-phosphate [Halobacterium salinarum, Haloferax volcanii]
Specific activity: 10 µmol/min/mg (substrate adenosine, crude cell extract, pH 7.5, temperature not specified in the publication) [Halobacterium salinarum]; 370 µmol/min/mg (substrate guanosine, crude cell extract, pH 7.5, temperature not specified in the publication) [Halobacterium salinarum]; 2630 µmol/min/mg (substrate adenosine, crude cell extract, pH 7.5, temperature not specified in the publication) [Haloferax volcanii]; 2890 µmol/min/mg (substrate inosine, crude cell extract, pH 7.5, temperature not specified in the publication) [Halobacterium salinarum]; 3740 µmol/min/mg (substrate inosine, crude cell extract, pH 7.5, temperature not specified in the publication) [Haloferax volcanii]; 5420 µmol/min/mg (substrate guanosine, crude cell extract, pH 7.5, temperature not specified in the publication) [Haloferax volcanii]
Function: metabolism (comparison of growth characteristics including intracellular protein levels, RNA content, and nucleotide pool sizes between the extreme halophile Halobacterium halobium and the moderate halophile Haloferax volcanii. The differences in the metabolism of purine bases and nucleosides and the sensitivity to purine analogs between the two halobacteria are reflected in differences in purine enzyme levels) [Halobacterium salinarum, Haloferax volcanii]

Calleri, E.; Cattaneo, G.; Rabuffetti, M.; Serra, I.; Bavaro, T.; Massolini, G.; Speranza, G.; Ubiali, D. Flow-synthesis of nucleosides catalyzed by an immobilized purine nucleoside phosphorylase from Aeromonas hydrophila: integrated systems of reaction control and product purification (2015), Adv. Synth. Catal., 357, 2520-2528.
Organisms: Aeromonas hydrophila
Substrates and products: inosine + phosphate <=> hypoxanthine + alpha-D-ribose 1-phosphate
Names used: PNP; purine nucleoside phosphorylase

de Moraes, M.C.; Cardoso, C.L.; Cass, Q.B. Immobilized purine nucleoside phosphorylase from Schistosoma mansoni for specific inhibition studies (2013), Anal. Bioanal. Chem., 405, 4871-4878.
Organisms: Schistosoma mansoni
Substrates and products: inosine + phosphate <=> hypoxanthine + alpha-D-ribose 1-phosphate
Inhibitors (-): 2-amino-7-[(3-hydroxyphenyl)methyl]-3,5-dihydro-4H-pyrrolo[3,2-d]pyrimidin-4-one (1.82% inhibition at 0.2 mM); 2-amino-7-[(pyridin-3-yl)methyl]-3,5-dihydro-4H-pyrrolo[3,2-d]pyrimidin-4-one (35.2% inhibition at 0.2 mM); 2-amino-7-[([1,1'-biphenyl]-4-yl)methyl]-3,5-dihydro-4H-pyrrolo[3,2-d]pyrimidin-4-one (1.52% inhibition at 0.2 mM); 3-(4-oxo-4,5-dihydro-3H-pyrrolo[3,2-d]pyrimidin-7-yl)-3-(pyridin-3-yl)propanenitrile (72.7% inhibition at 0.2 mM); 7-benzyl-3,5-dihydro-4H-pyrrolo[3,2-d]pyrimidin-4-one (11% inhibition at 0.2 mM); phosphate (high phosphate concentrations negatively affect the affinity of the enzyme for inosine)
IC50: 0.0075 mM for 3-(4-oxo-4,5-dihydro-3H-pyrrolo[3,2-d]pyrimidin-7-yl)-3-(pyridin-3-yl)propanenitrile (pH and temperature not specified in the publication)
KM: 0.11 mM for Inosine (free enzyme, at pH 7.4, temperature not specified in the publication); 0.164 mM for Inosine (immobilized enzyme, at pH 7.4, temperature not specified in the publication)
Stability: immobilization does not affect the catalytic activity and efficiency of the enzyme
Names used: PNP; purine nucleoside phosphorylase

Qi, Y.; Li, Y.; Bao, J.J. Development of a capillary electrophoresis method for analyzing adenosine deaminase and purine nucleoside phosphorylase and its application in inhibitor screening (2016), Anal. Biochem., 506, 31-44.
Organisms: Homo sapiens
Substrates and products: inosine + phosphate <=> hypoxanthine + alpha-D-ribose 1-phosphate
Inhibitors (-): the enzyme is not inhibited by extracts of Hedyotis diffusa, orange peel, Scutellaria baicalensis, Solanum nigrum, Rhizoma Chuanxiong, Prunella vulgaris, Dendranthema indicum, or Paclitaxel. The natural extract of Angelica sinensis exhibits 8.59% inhibition of enzyme activity
KM: 0.79 mM for Inosine (pH and temperature not specified in the publication)
Source tissue: erythrocyte
pH optimum: 7.4
Names used: PNP; purine nucleoside phosphorylase